acyl-lipid Delta6-acetylenase
EC 1.14.19.38
Class: Oxidoreductases > Acting on paired donors, with incorporation or reduction of molecular oxygen > With oxidation of a pair of donors resulting in the reduction of O2 to two molecules of water
Systematic name: Delta6 acyl-lipid,ferrocytochrome-b5:oxygen oxidoreductase (6,7-dehydrogenating)

[Reaction]
* (1) a gamma-linolenoyl-[glycerolipid] + 2 ferrocytochrome b5 + O2 + 2 H+ = a (9Z,12Z)-octadeca-9,12-dien-6-ynoyl-[glycerolipid] + 2 ferricytochrome b5 + 2 H2O
* (2) a stearidonoyl-[glycerolipid] + 2 ferrocytochrome b5 + O2 + 2 H+ = a (9Z,12Z,15Z)-octadeca-9,12,15-trien-6-ynoyl-[glycerolipid] + 2 ferricytochrome b5 + 2 H2O

[Substrates]
* gamma-linolenoyl-[glycerolipid]; ferrocytochrome b5; O2; H+; stearidonoyl-[glycerolipid]

[Products]
* (9Z,12Z)-octadeca-9,12-dien-6-ynoyl-[glycerolipid]; ferricytochrome b5; H2O; (9Z,12Z,15Z)-octadeca-9,12,15-trien-6-ynoyl-[glycerolipid]

[Comment]
* The enzyme, characterized from the moss Ceratodon purpureus, converts the double bond at position 6 of gamma-linolenate and stearidonate into a triple bond. The product of the latter, dicranin, is the main fatty acid found in C. purpureus. The enzyme contains a cytochrome b5 domain that acts as the direct electron donor to the desaturase active site. The enzyme also has the activity of EC 1.14.19.47, acyl-lipid (9-3)-desaturase.

[Orthologs]
* acyl-lipid Delta6-acetylenase / acyl-lipid (9-3)-desaturase (ACET6, DES6, K21737)

[History]
* EC 1.14.19.38 created 2015

[References]
* Sperling P et al. A bifunctional delta-fatty acyl acetylenase/desaturase from the moss Ceratodon purpureus. A new member of the cytochrome b5 superfamily. Eur J Biochem 267:3801-11 (2000) PMID:10848999
